Pathway figure: Polyphenol Supplementation Reverses Age-Related Changes in Microglial Signaling Cascades
Paper: Polyphenol Supplementation Reverses Age-Related Changes in Microglial Signaling Cascades. Ahmad Jalloh, et al. Int J Mol Sci. 2021 Jun;22(12):6373. PMC8232085, F4
Automatic matches of the figure's words to Homo sapiens gene names (unchecked): C4B, C4A, UBA2, PRPF8, DDB1, HNRNPA3, ABCB1, H2AC21, YLPM1, CTSZ, PSMB2, CSE1L, IFNG, C1QB, HSD17B4, FTH1, THOP1, CTSD, FKBP1A, INPP5D, ERAP1, TCIRG1, FASN, CTNNB1, COL1A1, PSME1, HSPD1, PRDX2, CTSS, SOD2, S100A8, PSME2, HSP90AA1, SAMHD1, HSP90AB1, HEXA, HMGA1, ITGB2, SERPINH1, STAT1, ITGAM, FGF2, HSP90B1, IL1B, HSPA5, AKR1B1, P4HB, ALB, PARP1, PDIA4, ZYX, PGAM1, MTDH, HSPA4, RAN, ALOX5, CALR
Automatic matches of the figure's words to Mus musculus gene names (unchecked): C4b, Uba2, Prpf8, Ddb1, Hnrnpa3, H2ac21, Ylpm1, Ctsz, Psmb2, Cse1l, Ifng, C1qb, Hsd17b4, Fth1, Thop1, Ctsd, Fkbp1a, Inpp5d, Erap1, Tcirg1, Fasn, Ctnnb1, Col1a1, Psme1, Hspd1, Prdx2, Ctss, Sod2, S100a8, Psme2, Hsp90aa1, Samhd1, Hsp90ab1, Hexa, Hmga1, Itgb2, Serpinh1, Stat1, Itgam, Fgf2, Hsp90b1, Il1b, Hspa5, Akr1b1, P4hb, Alb, Parp1, Pdia4, Zyx, Pgam1, Mtdh, Hspa4, Ran, Alox5, Calr

Caption: Microglial functions modified during aging and with polyphenol supplementation. IPA network analysis featuring annotated microglial functions enriched by MS-detected proteins for AGING comparison (A). Orange and blue nodes represent predicted activated and inhibited regulators, respectively. Darker colors indicate greater predicted activation or inhibition. Orange and blue lines depict regulation from upstream molecules to downstream function. Dataset proteins shown in green (downregulated) or red (upregulated) with MS-determined LFQ fold change and p-values; darker colors represent greater fold change; significance cutoff at p < 0.1 to incorporate a greater number of dataset proteins in predictive analysis. Annotated functions included antigen presentation, nitric oxide synthesis, cell aggregation, and necroptosis. Then, the pathway was fitted with OLD-NT-020 dataset proteins (B) to observe changes in aging microglial cell functions with NT-020 diet. Consistent with trends observed in differential protein expression, gene ontology, and canonical pathway analysis, activated predictions in AGING were reversed to inhibition in OLD-NT-020.
